Curated chemical-gene interactions, Comparative Toxicogenomics Database
Organism: Rattus norvegicus

The compound results in increased expression of mRNA:
- Bax, Bcl2, Casp3, Casp8, Casp9, Fas (PMID 25035168)
- Esr1, Gnrhr, Lhcgr (PMID 35963426)
- Mki67, Pcna, Pgr (PMID 23288143)

The compound results in decreased expression of mRNA:
- Ar, Lhb, Star (PMID 35963426)
- Mki67, Pcna, Pgr (PMID 23288143)
- Acsl3, Gucy1a1 (PMID 19025659)

The compound results in decreased expression of protein:
- Adipoq, Adipor2, Esr1, Esr2 (PMID 22155228)
- Bcl2 (PMID 25035168)

The compound affects the expression of mRNA:
- Igf1, Ins1, Ins2, Neurod1, Slc2a2 (PMID 18522411)

The compound results in increased expression of protein:
- Adipoq, Lep (PMID 22155228)
- Bax, Fas (PMID 25035168)

The compound results in increased activity of protein:
- Cyp17a1, Hsd3b1 (PMID 15698548)

The compound affects the expression of:
- Esr1, Esr2 (PMID 21112483)

The compound results in increased cleavage of protein:
- Casp3 (PMID 25035168)

The compound analog results in increased expression of mRNA:
- Cyp1a1 (PMID 22507882)

Interactions in context:
- the compound promotes the reaction [selenomethylselenocysteine results in decreased expression of ABCC4 mRNA] (PMID 19025659)
- [9,10-Dimethyl-1,2-benzanthracene co-treated with the compound] results in increased expression of ACTN1 protein (PMID 22248470)
- [ENNG co-treated with the compound] results in increased expression of ALDOA protein (PMID 22248470)
- [9,10-Dimethyl-1,2-benzanthracene co-treated with the compound] results in increased expression of ANXA1 protein (PMID 22248470)
- [ENNG co-treated with the compound] results in increased expression of ANXA1 protein (PMID 22248470)
- [9,10-Dimethyl-1,2-benzanthracene co-treated with the compound] results in increased expression of ANXA2 protein (PMID 22248470)
- [ENNG co-treated with the compound] results in increased expression of ANXA5 protein (PMID 22248470)
- [ENNG co-treated with the compound] results in increased expression of ANXA6 protein (PMID 22248470)
- the compound inhibits the reaction [Estradiol results in increased expression of AQP3 mRNA] (PMID 20381596)
- the compound inhibits the reaction [Estradiol results in increased expression of AQP9 mRNA] (PMID 20381596)
- [9,10-Dimethyl-1,2-benzanthracene co-treated with the compound] results in increased expression of ATP5F1A protein (PMID 22248470)
- [9,10-Dimethyl-1,2-benzanthracene co-treated with the compound] results in increased expression of ATP5F1B protein (PMID 22248470)
- [Folic Acid co-treated with the compound] results in decreased expression of BAX protein (PMID 20060418)
- [Folic Acid co-treated with the compound] results in increased expression of BCL2 protein (PMID 20060418)
- the compound inhibits the reaction [Genistein results in increased expression of C3 mRNA] (PMID 20381596)
- [9,10-Dimethyl-1,2-benzanthracene co-treated with the compound] results in increased expression of CAPZA2 protein (PMID 22248470)
- [ENNG co-treated with the compound] results in increased expression of CAPZA2 protein (PMID 22248470)
- [ENNG co-treated with the compound] results in increased expression of CELSR2 protein (PMID 22248470)
- [ENNG co-treated with the compound] results in increased expression of CKB protein (PMID 22248470)
- the compound inhibits the reaction [Genistein results in decreased expression of CLU mRNA] (PMID 20381596)
- [ENNG co-treated with the compound] results in increased expression of CNN1 protein (PMID 22248470)
- [ENNG co-treated with the compound] results in increased expression of CSRP1 protein (PMID 22248470)
- the compound inhibits the reaction [Diethylhexyl Phthalate results in decreased expression of CYP11A1 protein] (PMID 34197824)
- the compound inhibits the reaction [Diethylhexyl Phthalate results in decreased expression of CYP17A1 protein] (PMID 34197824)
- [9,10-Dimethyl-1,2-benzanthracene co-treated with the compound] results in increased expression of DCN protein (PMID 22248470)
- [ENNG co-treated with the compound] results in decreased expression of DCN protein (PMID 22248470)
- [ENNG co-treated with the compound] results in increased expression of DDX1 protein (PMID 22248470)
- [9,10-Dimethyl-1,2-benzanthracene co-treated with the compound] results in increased expression of DDX39B protein (PMID 22248470)
- [ENNG co-treated with the compound] results in increased expression of DES protein (PMID 22248470)
- [ENNG co-treated with the compound] results in increased expression of DSTN protein (PMID 22248470)
- the compound inhibits the reaction [Diethylhexyl Phthalate results in decreased expression of EGFR mRNA] (PMID 34197824)
- [9,10-Dimethyl-1,2-benzanthracene co-treated with the compound] results in increased expression of ENO1 protein (PMID 22248470)
- [ENNG co-treated with the compound] results in increased expression of ENO1 protein (PMID 22248470)
- [9,10-Dimethyl-1,2-benzanthracene co-treated with the compound] results in increased expression of ERP29 protein (PMID 22248470)
- [Genistein co-treated with the compound] results in decreased expression of ESR1 mRNA (PMID 20381596)
- [Genistein co-treated with the compound] results in increased expression of ESR2 mRNA (PMID 20381596)
- [9,10-Dimethyl-1,2-benzanthracene co-treated with the compound] results in increased expression of EZR protein (PMID 22248470)
- [ENNG co-treated with the compound] results in increased expression of EZR protein (PMID 22248470)
- [9,10-Dimethyl-1,2-benzanthracene co-treated with the compound] results in increased expression of FASN protein (PMID 22248470)
- [9,10-Dimethyl-1,2-benzanthracene co-treated with the compound] results in increased expression of FN1 protein (PMID 22248470)
- [9,10-Dimethyl-1,2-benzanthracene co-treated with the compound] results in increased expression of GAPDH protein (PMID 22248470)
- [ENNG co-treated with the compound] results in increased expression of GAPDH protein (PMID 22248470)
- the compound inhibits the reaction [Diethylhexyl Phthalate results in decreased expression of GPX1 mRNA] (PMID 34197824)
- the compound inhibits the reaction [Diethylhexyl Phthalate results in increased methylation of GPX1 promoter] (PMID 34197824)
- [9,10-Dimethyl-1,2-benzanthracene co-treated with the compound] results in increased expression of H1F4 protein (PMID 22248470)
- [ENNG co-treated with the compound] results in increased expression of H1F4 protein (PMID 22248470)
- [9,10-Dimethyl-1,2-benzanthracene co-treated with the compound] results in increased expression of H2AC18 protein (PMID 22248470)
- [ENNG co-treated with the compound] results in increased expression of H2AC18 protein (PMID 22248470)
- [9,10-Dimethyl-1,2-benzanthracene co-treated with the compound] results in increased expression of HIST1H2BQ protein (PMID 22248470)
- [ENNG co-treated with the compound] results in increased expression of HIST1H2BQ protein (PMID 22248470)
- [9,10-Dimethyl-1,2-benzanthracene co-treated with the compound] results in increased expression of HNRNPM protein (PMID 22248470)
- [9,10-Dimethyl-1,2-benzanthracene co-treated with the compound] results in increased expression of HSP90AB1 protein (PMID 22248470)
- [ENNG co-treated with the compound] results in increased expression of HSP90AB1 protein (PMID 22248470)
- [ENNG co-treated with the compound] results in increased expression of HSPA2 protein (PMID 22248470)
- [9,10-Dimethyl-1,2-benzanthracene co-treated with the compound] results in increased expression of HSPA5 protein (PMID 22248470)
- [ENNG co-treated with the compound] results in increased expression of HSPA5 protein (PMID 22248470)
- the compound inhibits the reaction [Diethylhexyl Phthalate results in decreased expression of IGF1 mRNA] (PMID 34197824)
- the compound inhibits the reaction [Diethylhexyl Phthalate results in increased methylation of IGF1 promoter] (PMID 34197824)
- [9,10-Dimethyl-1,2-benzanthracene co-treated with the compound] results in increased expression of KNG1 protein (PMID 22248470)
- [9,10-Dimethyl-1,2-benzanthracene co-treated with the compound] results in increased expression of KRT19 protein (PMID 22248470)
- [ENNG co-treated with the compound] results in increased expression of KRT19 protein (PMID 22248470)
- [9,10-Dimethyl-1,2-benzanthracene co-treated with the compound] results in increased expression of KRT5 protein (PMID 22248470)
- [9,10-Dimethyl-1,2-benzanthracene co-treated with the compound] results in increased expression of KRT8 protein (PMID 22248470)
- [ENNG co-treated with the compound] results in increased expression of KRT8 protein (PMID 22248470)
- [9,10-Dimethyl-1,2-benzanthracene co-treated with the compound] results in increased expression of LMNA protein (PMID 22248470)
- [ENNG co-treated with the compound] results in increased expression of LMNA protein (PMID 22248470)
- the compound inhibits the reaction [Estradiol results in increased expression of MKI67 mRNA] (PMID 20381596, 23288143)
- the compound inhibits the reaction [Genistein results in increased expression of MKI67 mRNA] (PMID 20381596)
- [9,10-Dimethyl-1,2-benzanthracene co-treated with the compound] results in increased expression of MYH9 protein (PMID 22248470)
- [9,10-Dimethyl-1,2-benzanthracene co-treated with the compound] results in increased expression of OLFML3 protein (PMID 22248470)
- [ENNG co-treated with the compound] results in decreased expression of OLFML3 protein (PMID 22248470)
- [9,10-Dimethyl-1,2-benzanthracene co-treated with the compound] results in increased expression of PABPC1 protein (PMID 22248470)
- [ENNG co-treated with the compound] results in increased expression of PABPC1 protein (PMID 22248470)
- the compound inhibits the reaction [Estradiol results in increased expression of PCNA mRNA] (PMID 23288143)
- [9,10-Dimethyl-1,2-benzanthracene co-treated with the compound] results in increased expression of PDIA3 protein (PMID 22248470)
- [ENNG co-treated with the compound] results in increased expression of PDIA3 protein (PMID 22248470)
- the compound inhibits the reaction [Estradiol results in increased expression of PGR mRNA] (PMID 23288143)
- the compound promotes the reaction [Estradiol results in increased expression of PGR mRNA] (PMID 23288143)
- [ENNG co-treated with the compound] results in increased expression of PTBP1 protein (PMID 22248470)
- [9,10-Dimethyl-1,2-benzanthracene co-treated with the compound] results in increased expression of S100A8 protein (PMID 22248470)
- the compound inhibits the reaction [Diethylhexyl Phthalate results in decreased expression of SOD2 mRNA] (PMID 34197824)
- the compound inhibits the reaction [Diethylhexyl Phthalate results in increased methylation of SOD2 promoter] (PMID 34197824)
- [selenomethylselenocysteine co-treated with the compound] results in decreased activity of SRD5A1 protein (PMID 19025659)
- [9,10-Dimethyl-1,2-benzanthracene co-treated with the compound] results in increased expression of TAGLN protein (PMID 22248470)
- [ENNG co-treated with the compound] results in increased expression of TAGLN protein (PMID 22248470)
- [9,10-Dimethyl-1,2-benzanthracene co-treated with the compound] results in increased expression of TMPO protein (PMID 22248470)
- [Folic Acid co-treated with the compound] results in decreased expression of TP53 protein (PMID 20060418)
- [9,10-Dimethyl-1,2-benzanthracene co-treated with the compound] results in increased expression of TUBB4B protein (PMID 22248470)
- [ENNG co-treated with the compound] results in increased expression of TUBB4B protein (PMID 22248470)
- [9,10-Dimethyl-1,2-benzanthracene co-treated with the compound] results in increased expression of VCP protein (PMID 22248470)
- [9,10-Dimethyl-1,2-benzanthracene co-treated with the compound] results in increased expression of WDR1 protein (PMID 22248470)

Effects on cell and tissue processes:
- the compound results in increased apoptotic process, in Ovarian Follicle, Granulosa Cells (PMID 25035168)
- the compound results in decreased cellular response to estradiol stimulus, in Mammary Glands, Animal (PMID 23288143)
- the compound affects negative regulation of cell population proliferation, in Mammary Glands, Animal (PMID 23288143)
- the compound results in decreased ovulation, in Ovarian Follicle, Granulosa Cells (PMID 25035168)
- the compound affects positive regulation of cell population proliferation, in Mammary Glands, Animal (PMID 23288143)
- the compound inhibits the reaction [Estradiol affects positive regulation of cell population proliferation], in Mammary Glands, Animal (PMID 23288143)
- the compound inhibits the reaction [[Diethylhexyl Phthalate affects testosterone biosynthetic process] which results in decreased abundance of Testosterone], in Serum (PMID 34197824)

Compound: Isoflavones (MeSH D007529)
